Type: protein
Organism: Homo sapiens

Curated causal relations that act on it:
1. SNAI1 (Zinc finger protein SNAI1) increases the expression of [this protein] by transcriptional regulation (indirect).
  Evidence (PMID 19055748; Homo sapiens): We demonstrated by both cDNA microarrays and real-time quantitative RT-PCR that the functional blockade of SNAI1 induces a significant decrease of PAI-1 and uPA transcripts.
2. SRF (Serum response factor) increases the expression of [this protein] by transcriptional regulation (indirect).
  Evidence (PMID 15514113; Homo sapiens, lung fibroblast cell line): We previously demonstrated that serum response factor (SRF), a critical smooth muscle transcription factor, is highly expressed in LAM cells. Here we show that a high SRF level alters the plasminogen (Plg) system. Specifically, overexpression of SRF in human lung fibroblasts upregulated [this protein] (uPA) and its substrate Plg, whereas it downregulated plasminogen activator inhibitor (PAI)-1.
3. EIF3E (Eukaryotic translation initiation factor 3 subunit E) up-regulates the quantity of [this protein] by translation regulation (indirect).
  Evidence (PMID 20453879; Homo sapiens, MDA-MB-231 cell, U2-OS cell): Validated mRNA targets regulated positively at the translational level by eIF3e included [this protein] and apoptotic regulator BCL-XL, whereas synthesis of proteins including the mitotic checkpoint component MAD2L1 was negatively regulated. Taken together, our study data suggest that eIF3e has a positive role in breast cancer progression.

Regulated entity: PLAU
Identifier: P00749
Protein name: Urokinase-type plasminogen activator